Kinase: ATM (ATM serine/threonine kinase)
Organism: Homo sapiens
Source: PhosphoSitePlus kinase-substrate dataset
Notation: residue and position, then seven residues on each side, with modifiable residues in lower case

Substrates (174):
- NKX3-1: T166 kNLkLTEtQVKIWFQ in Homeodomain (in vivo); T134 SRAAFSHtQVIELER in Homeodomain (in vivo)
- WAPL: S498 PPESNDNsQDSQSGT (in vivo); S305 RANKTkssQGASNFD (in vivo)
- RNF20: S545 PDsEDLSsQSsAsKA (in vivo); S522 sGsALLQsQsstEDP (in vivo); S172 SSSEEMEsQLQERVE (in vivo and in vitro)
- DAXX (death domain associated protein): S564 LEEESPVsQLFELEI (in vivo and in vitro)
- KHDC3L: T145 IEVREAGtQRSVEVR (in vivo); T156 VEVREAGtQRSVEVQ (in vivo)
- XRCC6: S27 QEENLEAsGDykYsG (in vivo); S33 AsGDykYsGRDsLIF (in vivo)
- EHMT2: S569 APAPPPLsQDVPGRA (in vivo)
- EP300: S106 GPGQVMAsQAQQSSP (in vivo and in vitro)
- COPS5: S320 EAIHGLMsQVIkDkL in CSN5_C (in vivo and in vitro)
- WWC1: T1006 RTWHSQLtQEISVLK (in vivo and in vitro)
- CDKN1B: S140 PkTDPSDsQTGLAEQ (in vivo and in vitro)
- USP28: S720 SsQDYSTsQEPSVAS (in vivo); S495 STSTEsSsQDVESTF in UCH (in vivo); S714 ESSTNSSsQDYSTsQ (in vivo); S67 DERVkEPsQDtVATE (in vivo)
- PEX5: S141 DYNETDWsQEFISEV (in vivo)
- CBL: S866 SEIENLMsQGYSYQD in UBA (in vivo and in vitro); T640 DVPRLGstFsLDtsM (in vivo and in vitro)
- DBF4: S502 FSTDNSGsQPKQKsD (in vivo and in vitro); T449 DDIRQNFtQLPLHkN (in vivo and in vitro); S539 GLItINSsQEHLTVQ (in vivo and in vitro)
- PPP2R5C: S520 CRADELAsQDGR___ (in vivo and in vitro)
- MDM2: S407 SSSIIyssQEDVKEF (in vivo); S386 DDKITQAsQsQESED (in vivo and in vitro); S425 EtQDKEEsVESsLPL (in vivo); S395 sQESEDysQPSTSSS (in vivo and in vitro); T419 KEFEREEtQDKEEsV (in vivo); S429 KEEsVESsLPLNAIE (in vivo and in vitro); S395 sQESEDysQPSTSSS (in vivo, mouse kinase)
- MDC1 (mediator of DNA damage checkpoint 1): T4 ____MEDtQAIDWDV (in vivo and in vitro); T98 DCGsLNGtQILRPPK in FHA (in vivo and in vitro)
- RAD9A: S272 LSDtDSHsQDLGsPE (in vivo and in vitro)
- CHEK1: S345 LVQGIsFsQPtCPDH (in vivo)
- VCP: S326 EVERRIVsQLLtLMD in AAA (in vivo)
- PRKAA2: T172 sDGEFLRtsCGsPNy in Pkinase (in vivo)
- HSP90AA1: T7 _MPEEtQtQDQPMEE (in vivo); T5 ___MPEEtQtQDQPM (in vivo)
- CHEK2: S33 tQsQGSSsQsQGIss (in vivo); S28 PHGsVtQsQGSSsQs (in vivo); S35 sQGSSsQsQGIssss (in vivo); T68 SsLEtVstQELYsIP (in vivo and in vitro); T26 sQPHGsVtQsQGSSs (in vivo)
- BMAL1: S183 VFKILNYsQNDLIGQ (in vivo)
- BAG6: S26 VLVktLDsQTRTFIV in ubiquitin (in vivo); S218 PEPVALSsQTSEPVE (in vivo)
- KHSRP: S670 GPGAPPGsQPDySAA in DUF1897 (in vivo and in vitro); S274 MILIQDGsQNtNVDk in KH_1 (in vivo and in vitro)
- TP53BP1: S29 IEDsQPEsQVLEDDS (in vivo); S1778 FNkQYTEsQLRAGAG (in vivo); S1219 DDtEsLHsQGEEEFD (in vivo and in vitro); S25 PCLIIEDsQPEsQVL (in vivo)
- DDX1: S671 EHLNCTIsQVEPDIK (in vivo and in vitro); S377 DEADGLLsQGysDFI in DEAD (in vivo and in vitro)
- DTYMK: S88 PLIkEKLsQGVtLVV in Thymidylate_kin (in vivo)
- WRN: S1141 PEKAYSSsQPVISAQ (in vitro)
- EIF4EBP1: S94 DEPPMEAsQSHLRNs in eIF_4EBP (in vitro)
- DGCR8: S677 RVGKQLAsQKILQLL in dsrm (in vivo and in vitro)
- SIM2: S115 ASVHLGLsQVELTGN in PAS (in vivo)
- ZNF207: S104 LEQktQEsQKKKQQD (in vitro)
- XPA: S196 RSLEVWGsQEALEEA (in vitro); S173 VKkNPHHsQWGDMKL in XPA_C (in vitro)
- GIT2 (GIT ArfGAP 2): S384 NNQHsVEsQDNDQPd (in vivo); T195 VYGADPGtQDSSGKT in Ank_2 (in vivo)
- RBBP8: S664 IDPGADLsQYKMDVT (in vivo); S745 SCLADSFsQAADEEE (in vivo)
- CREB1 (cAMP responsive element binding protein 1): S107 sVDsVtDsQKRREIL in pKID (in vivo and in vitro); S119 EILsRRPsyRkILND in pKID (in vivo and in vitro); T100 LKRLFsGtQISTIAE (in vitro); S97 TIAEsEDsQEsVDsV (in vitro)
- SP1: S101 DLTATQLsQGANGWQ (in vivo and in vitro); S56 tGGGGQEsQPsPLAL (in vivo)
- KDM2A: T632 EVDQNEEtQDFEKKL in PHD_4 (in vivo and in vitro)
- PAN2: S1003 TKSTIkPsQMSVARI in RNase_T (in vivo and in vitro)
- SMURF2: S384 kILRQELsQQQPQAG (in vivo)
- TAOK3: S359 SMSVSTGsQSSSVNS (in vivo); S551 DLTTFLEsQKKQYKI (in vivo)
- METTL3: S43 rNPEAALsPTFRsDs (in vivo and in vitro)
- SMAD1: S239 DPMTQDGsQPMDTNM (in vivo and in vitro)
- BUB3: S135 PCNAGtFsQPEkVyT (in vivo and in vitro)
- AVEN: S308 NILPDQTsQDLKSKE (in vitro); S135 VNNESGEsQRGTDFS (in vitro)
- YAP1: Y391 PFLNsGtyHSRDEst (in vivo)
- MATR3: S208 DyDHGsRsQEsGyyD (in vivo)
- THOC5: S312 EDsQDDEsDsDAEEE in FmiP_Thoc5 (in vitro); S314 sQDDEsDsDAEEEQt in FmiP_Thoc5 (in vitro); S307 LFKPPEDsQDDEsDs in FmiP_Thoc5 (in vitro)
- PNKP: S114 EEtRtPEsQPDtPPG (in vivo and in vitro); S126 PPGtPLVsQDEKRDA (in vivo and in vitro)
- DCK: S74 EFEELtMsQkNGGNV in dNK (in vivo and in vitro)
- SMARCC2: S969 PPALPPGsQPIPPTG (in vitro)
- EYA3: S266 PSTsPsLsQttPsKD (in vivo)
- SARS1: S241 MQEVAQLsQFDEELy (in vivo and in vitro); S101 ALANLkVsQIKKVRL in Seryl_tRNA_N (in vivo and in vitro)
- RNF138: S124 IIPNFQIsQDsVGNS (in vivo)
- BRCA1: S1524 LQNRNYPsQEELIKV (in vivo and in vitro); S1387 EDCSGLSsQSDILTt (in vivo and in vitro); S1423 AVLEQHGsQPSNSYP (in vivo and in vitro); S1497 EPGVERssPsKCPsL (in vitro); S1189 QKGELsRsPsPFtHT (in vitro); S1457 SEKAVLTsQKsSEYP (in vivo and in vitro); S1542 EEQQLEEsGPHDLtE (in vitro)
- E2F1: S31 ALRLLDSsQIVIISA (in vivo and in vitro)
- BECN1: T57 AQAkPGEtQEEETNs (in vivo and in vitro)
- TP63: S479 MNKLPsVsQLINPQQ (in vivo and in vitro)
- ID3: S65 VPRGTQLsQVEILQR in HLH (in vivo)
- DCLRE1C: S503 NDEITDEsLENFPSS (in vitro); S649 NADsQsssDFEVPst (in vivo); T656 sDFEVPstPEAELPK (in vivo); S645 NLSTNADsQsssDFE (in vivo and in vitro); S648 TNADsQsssDFEVPs (in vivo); S516 SSTVAGGsQsPKLFS (in vivo and in vitro); S647 STNADsQsssDFEVP (in vivo)
- ZNF420: S68 NTYETELsQWEMSDR (in vivo)
- UBR5: S1532 SDQSSSSsQSQSSYI (in vivo); S191 VIPEELIsQAQVVLQ in E3_UbLigase_EDD (in vivo); S174 rGsGLLGsQPQPVIP (in vivo); S1679 SDSDSSSsQSDDIEQ (in vivo); S2586 LRQLILAsQSSDADA in HECT (in vivo)
- MEN1: S399 EERPGEQsQGTQSQG in Menin (in vivo)
- MDM4: S403 DLAHSSEsQETISSM (in vivo and in vitro)
- CTTN: S113 skLskHCsQVDsVrG in HS1_rep (in vivo and in vitro)
- AATF: S189 EGDDAEDsQGEsEED (in vitro)
- RANBP9: S550 NSINMSRsQQVNNFT in CTLH (in vitro); S603 tEMEVDSsQLRRQLC in CTLH (in vivo and in vitro); S181 kFSYIGLsQNNLRVH (in vivo and in vitro)
- WRAP53: S64 PVAGSAVsQELREGD (in vivo)
- PDS5A: S1278 GRRPKsEsQGNATKN (in vivo)
- TERF1: S367 SRIPVSKsQPVtPEK (in vivo and in vitro); S219 SKLLMIIsQKDTFHS in TRF (in vivo and in vitro)
- ZEB1: S585 GDGNLsPsQPPLKNL (in vivo and in vitro)
- KHDRBS1: T61 GARAsPAtQPPPLLP (in vivo); S388 EGYEGYysQsQGDSE in Sam68-YY (in vivo); S390 YEGYysQsQGDSEyy in Sam68-YY (in vivo)
- FBXO31 (F-box protein 31): S278 LMKFIytsQYDNCLt (in vivo and in vitro)
- RPA2: S29 QsPGGFGsPAPsQAE (in vivo); S23 GAGGYtQsPGGFGsP (in vivo); T21 yGGAGGYtQsPGGFG (in vivo and in vitro)
- ABRAXAS1: S406 GFGEYsRsPtF____ (in vivo); S404 MkGFGEYsRsPtF__ (in vivo)
- TOP2B: S1134 SSDsGTPsGPDFNYI in DNA_topoisoIV (in vivo)
- H2AX: S139 GkkAtQAsQEy____ (in vivo)
- MCM3 (minichromosome maintenance complex component 3): S535 ATDDPNFsQEDQQDT (in vivo and in vitro); S728 HtPKtADsQETkEsQ (in vivo, mouse kinase)
- NABP2: T117 EPNPEYstQQAPNKA (in vitro)
- USP10 (ubiquitin specific peptidase 10): T42 SGTVLCGtQAVDKLP (in vivo); S337 ASGTLPVsQPKsWAS (in vivo)
- MCPH1: S322 QKQAAGMsQETFEEk in Microcephalin (in vitro)
- TOPBP1: S853 LEtPGRPsQQkRKPs (in vitro); S554 ITEEGLFsQKSFLVL (in vitro); T1062 NDSkGVLtQtLEMRE (in vitro); S492 QADEDLLsQyENGss (in vitro); S1138 PDVNTEPsQNEQIIW (in vitro)
- HIC1: S713 DKAAEVLsQGAHLAA (in vivo)
- NOP53: T289 PATEQAAtQESTFQE in Nop53 (in vivo); S233 ARLHTKPsQAPAVEV in Nop53 (in vivo)
- MLH1: S406 PLSkPLSsQPQAIVT (in vivo)
- IKBKG: S85 ELLHFQAsQREEKEF in NEMO (in vivo and in vitro, mouse kinase)
- NRF1: T259 QKQRVSWtQALRTIV in Nrf1_DNA-bind (in vivo)
- RAD17: S646 ETWSLPLsQNSASEL (in vivo and in vitro); T633 EESLGEPtQATVPET (in vivo and in vitro); S656 SASELPAsQPQPFSA (in vivo and in vitro)
- NHEJ1: S251 AsLQGIDsQCVNQPE (in vivo)
- ESPL1: S1660 ADQLQGLsLQEMPGD (in vivo and in vitro)
- NFAT5: S1247 AMQSNSPsQEQQQQQ (in vivo); S1197 HIQTPMLsQEQAQPP (in vivo); S1367 LVQGSPSsQEQQVTL (in vivo)
- RNF40: S853 EkELTLRsQALELNK (in vivo); S819 EQVLGLksQVDAQLL (in vivo); S114 ALLRCHEsQGELSSA (in vivo and in vitro)
- TRIM24: S217 PEAVGVTsQRPVFCP (in vitro); S768 TsLLLNSsQSstSEE (in vivo and in vitro); S808 kSEWLDPsQKsPLHV (in vivo and in vitro)
- TDP1: S563 KQKFFAGsQEPMATF in Tyr-DNA_phospho (in vivo); S365 TPGrFQGsQkDNWGH in Tyr-DNA_phospho (in vivo); S81 PKRQKsGsQEDLGWC (in vivo and in vitro)
- USP15 (ubiquitin specific peptidase 15): S678 LPSENENsQSEDSVG in UCH (in vivo)
- ZNF148 (zinc finger protein 148): S202 GEkPFQCsQCDMRFI in zf-C2H2 (in vivo and in vitro)
- HNF1A: S249 IQRGVsPsQAQGLGS (in vivo and in vitro)
- MED1: S872 FNPDLLNsQsQSGFG (in vivo); S1141 sQGSSGSsQSKNSsQ (in vivo); S887 EEYFDESsQSGDNDD (in vivo); S1134 LsSSMyssQGSSGSs (in vivo); S816 DSSSSGHsQSTLFDS (in vivo); S874 PDLLNsQsQSGFGEE (in vivo); S1147 SsQSKNSsQsGGKPG (in vivo); S953 LMEHHsGsQGPLLTT (in vivo)
- APBB1: S228 DSSWATLsQGSPSYG (in vivo)
- UFL1 (UFM1 specific ligase 1): S462 DDDsDDEsQssHtGK (in vivo)
- MAD1L1: S214 kIQELQAsQEARADH in MAD (in vivo and in vitro)
- SMC1A (structural maintenance of chromosomes 1A): S957 IsQEEGssQGEDsVs in SMC_N (in vivo and in vitro); S360 RMEEEsQsQGRDLtL in SMC_N (in vivo); S358 EERMEEEsQsQGRDL in SMC_N (in vivo); S966 GEDsVsGsQRIssIy in SMC_N (in vivo and in vitro); S951 kGtMDDIsQEEGssQ in SMC_N (in vivo)
- MRE11: S678 sskIMsQsQVsKGVD (in vivo and in vitro); S676 tSsskIMsQsQVsKG (in vivo and in vitro); S264 EQQLFYIsQPGSSVV (in vitro)
- BTRC: S158 EFVEHLIsQMCHYQH in Beta-TrCP_D (in vivo)
- UIMC1: S205 sGsWDQSsQPVFENV (in vivo)
- RIF1 (replication timing regulatory factor 1): S1851 sEAMsLEsQEsPNEN (in vivo)
- UBQLN4: S318 GNSDsSSsQPLRTEN (in vivo)
- TAOK1: T643 EELNKRQtQKDLEHA (in vitro); S990 SrSTsVTsQIsNGSH (in vitro); T785 SINEMLStQALRLDE (in vitro)
- BLM (BLM RecQ like helicase): T99 NAPAGQEtQRGGSkS in BLM_N (in vivo and in vitro); T122 PKEVVCTtQNtPtVk in BLM_N (in vitro)
- SMARCA4: S721 VDDEyGVsQALARGL (in vivo and in vitro)
- DYRK2: T106 NKRTVLTtQPNGLTT (in vivo); S442 IELLGMPsQKLLDAs in Pkinase (in vivo)
- EWSR1: T79 QPPTGYTtPTAPQAY (in vivo)
- SRPK1: S408 QNGDSSTsQETDSCT (in vivo); T326 ENPPNKMtQEKLEEs (in vivo)
- PPM1G: S183 GTGEEPGsQGLNGEA (in vivo and in vitro)
- PBRM1: S948 SGLHRTYsQDCSFKN (in vivo)
- KAT8: T392 LSQMTSItQNDIIST in MOZ_SAS (in vivo and in vitro)
- TP53: S37 NVLsPLPsQAMDDLM in TAD2 (in vivo); S46 AMDDLMLsPDDIEQW in TAD2 (in vivo and in vitro); S33 LPENNVLsPLPsQAM (in vivo); S20 PLsQEtFsDLWkLLP in P53_TAD (in vivo); S15 PsVEPPLsQEtFsDL in P53_TAD (in vivo and in vitro); S15 PsVEPPLsQEtFsDL in P53_TAD (in vivo, mouse kinase)
- USP34: S718 ATHIAQGsQESCITR (in vivo); S1751 NIHIkDAsQTTLLDL (in vivo)
- ATM: S367 DTRSLEIsQSyTttQ (in vivo and in vitro); T1885 sQTSRsTtPANLDsE (in vitro); S2996 QECkRNLsDIDQSFN (in vivo and in vitro); S1893 PANLDsEsEHFFRCC (in vivo and in vitro); S440 SPLLMILsQLLPQQR (in vitro); S1981 sLAFEEGsQSTtIss (in vivo and in vitro)
- HIF1A (hypoxia inducible factor 1 subunit alpha): S696 NVLsVALsQRTtVPE (in vivo and in vitro)
- ITCH: S161 TTCSESAsQNDDGSR (in vivo)
- CHUK: S473 KNTLISAsQQLKAKL in IKBKB_SDD (in vitro)
- PTEN: T398 PFDEDQHtQItkV__ (in vivo); S113 EDLDQWLsEDDNHVA (in vivo and in vitro)
- EZH2: S734 LFFDYRYsQADALKY (in vivo and in vitro)
- DBN1: S647 SEGYFSQsQEEEFAQ (in vivo and in vitro)
- LARP7: T440 ANREECRtQEKVNAt (in vivo)
- SLC2A1: S490 FHPLGADsQV_____ (in vivo and in vitro)
- FANCD2: S222 LPEILGDsQHADVGK in FancD2 (in vivo and in vitro); S717 KDGGPVTsQESGQkL in FancD2 (in vivo); T691 yGLEEYDtQDGIAIN in FancD2 (in vivo)
- PRPF19: S149 VPQAVPSsQPSVVGA (in vivo)
- SPOP: S119 EETKAMEsQRAYRFV in MATH (in vivo)
- COP1: S387 SDDSRTAsQLDEFQE (in vivo and in vitro)
- ESCO2: S196 SNAPRVLsQKIKPQV (in vivo); T233 NEPSLGRtQKSKSEV (in vivo)
- ABL1: S446 PYPGIDLsQVYELLE in PK_Tyr_Ser-Thr (in vitro, mouse kinase)
- POLL: T204 EASDGEEtQVSAADL (in vivo)
- RRM2B: S72 TAEEVDLsKDLPHWN in Ribonuc_red_sm (in vivo and in vitro)
- CROCC: S922 TESELRAsQEKISKM (in vivo and in vitro)
- ZBTB2: S115 IQEASLAsQGAFSHP in BTB (in vivo)
- PELP1: S1033 LAPEALPsQGEVERE (in vivo)
- NIPBL: S563 sItQDSDsIKKPEEI (in vivo); S553 HQAGRVDsQAsItQD (in vivo)
- NUSAP1: S124 QNHEKQEsQDLRATA (in vivo)
- AGER: S391 ERAELNQsEEPEAGE (in vivo)
- SLX4: S1631 PHCQTLAsQTYKPSR (in vivo); S1271 sRSRDCSsQtQISSL (in vivo); S1138 PDHsSSRsQKSSSKL (in vivo); S1716 GSDSSLSsQSSSSCE (in vivo)
- RAD18: S403 TSVTNHFsQSKLDsP (in vivo)
- GPS1: S474 ksPPREGsQGELtPA (in vivo)
- PIDD1: T788 DAETGFLtQSNLLSV (in vivo and in vitro)
- CHD4 (chromodomain helicase DNA binding protein 4): S1349 QVNYNDGsQEDRDWQ in DUF1087 (in vivo)
- PPP1R2: S44 DEELSKKsQKWDEMN (in vivo and in vitro)
- SIAH1: S19 GtSkCPPsQRVPALT (in vivo and in vitro)
- MLLT1: S398 FEPsQNHsQGPLRsM (in vivo); S394 SDSDFEPsQNHsQGP (in vivo)
- FUS: S42 QQSYSGYsQSTDTSG (in vivo)
- PKM: T328 GkPVICAtQMLESMI in PK (in vivo)
- CCDC6: T434 tPPPSPNtQTPVQPP (in vivo)
- KIFC1 (kinesin family member C1): S26 RPLIkAPsQLPLsGs (in vivo)
- RASSF1: S135 EWETPDLsQAEIEQk (in vivo and in vitro); S131 EWETPDLsQAEIEQK (in vivo and in vitro)
- TRIM28: S824 LPGAGLssQELsGGP (in vivo)
- RAD50: S635 KLFDVCGsQDFEsDL (in vivo and in vitro)
- RFWD3: S63 APAEVISsQATPPLL (in vivo); S46 VPADVVSsQGVPSIL (in vivo)
- NBN: S343 TtPGPsLsQGVsVDE (in vivo and in vitro); S278 VDTGITNsQTLIPDC in NIBRIN_BRCT_II (in vivo and in vitro); S615 VPEssKIsQENEIGK (in vivo and in vitro); S397 EQKFRMLsQDAPtVK (in vivo and in vitro)
- FANCI (FA complementation group I): S972 SLLNLLSsQEEDFNS in FANCI_S3 (in vivo); S1121 TLSEEAssQATLPNQ in FANCI_S4 (in vivo); S730 LDksADFsQsTSIGI in FANCI_HD2 (in vivo); S559 SLSSsQCsQSLSVsQ in FANCI_HD2 (in vivo); S556 VLGSLSSsQCsQSLS in FANCI_HD2 (in vivo)
- LAMTOR5: S26 VGVLCTDsQGLNLGC in LAMTOR5 (in vivo and in vitro)
- L3MBTL2: S335 RLEVVDKsQVsRTRM in MBT (in vivo)
- ATF2 (activating transcription factor 2): S490 QSTEPALsQIVMAPS (in vivo); S498 QIVMAPSsQSQPSGS (in vivo)
- APLF: S116 MQCTLRNsQVLDEDN (in vivo)
- HUWE1 (HECT, UBA and WWE domain containing E3 ubiquitin protein ligase 1): S3797 QAAtsESsQSEAsVR (in vivo); S3377 kACsPCSsQSSSSGI (in vivo); S927 ISVNQWGsQLGLSVL (in vivo); S2339 GQPEVLSsQEMQVEN (in vivo); S2636 HDQsTAtsQAGTLSS (in vivo); S3695 ENVVIVAsQkRPLGG (in vivo)
- UCHL3: S75 EEEEKIKsQGQDVTS in Peptidase_C12 (in vivo and in vitro)
- SMC3: S1067 GDVEGsQsQDEGEGs in SMC_N (in vivo); S1083 EsErGsGsQssVPSV in SMC_N (in vivo and in vitro); S383 YAkQGRGsQFTsKEE (in vivo); S1065 KkGDVEGsQsQDEGE in SMC_N (in vivo); S787 ELGtDLLsQLsLEDQ in SMC_N (in vivo)
- FBXW7: S26 LRGNPSssQVDEEQM (in vivo)
- NSD2: S102 DAkLRFEsQEMKGIG (in vivo)
- PRKDC: T2638 VAGQIRAtQQQHDFt in DNAPKcs_CC5 (in vivo); T2609 LtPMFVEtQAsQGtL in DNAPKcs_CC5 (in vivo); T2647 QQHDFtLtQTADGRs in DNAPKcs_CC5 (in vivo); S2612 MFVEtQAsQGtLQtR in DNAPKcs_CC5 (in vivo); S3205 tPLPEDNsMNVDQDG in FAT (in vivo); T4102 EsGLSEEtQVkCLMD (in vivo and in vitro)
- BUB1: S314 sHEDLPAsQERSEVN (in vivo and in vitro)
- USP2: S2 ______MsQLSSTLK (in vivo); T137 YDQGVTLtQKLDsQs (in vivo)
